# RbkR regulon

Organism: Halobacterium salinarum R1
Source: RegPrecise 3
Regulator type: Transcription factor
Size: 2 genes in 1 operons
Method: comparative genomics reconstruction; positions are relative to the first gene's start codon

Regulated operons:
- rbkR-ribB. Site: GCATTCCACTTTCGGTATCC at -49 (score 5.2). Genes: rbkR (OE3964R): DNA-binding HTH domain in riboflavin kinase / CTP-dependent archaeal riboflavin kinase; ribB (OE3963R): 3,4-dihydroxy-2-butanone 4-phosphate synthase.

Biological process: Riboflavin biosynthesis
Effector: Flavin mononucleotide
Regulator family: [Other]
Regulator locus tag: OE3964R
Regulog: RbkR - Halobacteriales
